One subsystem of Escherichia coli str. B substr. BL21(DE3) (BioModels MODEL2408040002), a genome-scale metabolic model of Escherichia coli: 3 reactions and 5 genes.
The model assigns no subsystems; reactions are grouped by the KEGG pathway of their KEGG reaction, so a group may be only a fragment of its pathway.

- DTTP + D-Glucose 1-phosphate + H+ → DTDPglucose + Diphosphate in the cytosol. Glucose-1-phosphate thymidylyltransferase (EC 2.7.7.24), encoded by rfbA or rffH.
- DTDPglucose → DTDP-4-dehydro-6-deoxy-D-glucose + H2O in the cytosol. DTDPglucose 4,6-dehydratase (EC 4.2.1.46), encoded by rffG or rfbB.
- DTDP-4-dehydro-6-deoxy-L-mannose + H+ + Nicotinamide adenine dinucleotide phosphate - reduced → DTDP-L-rhamnose + Nicotinamide adenine dinucleotide phosphate in the cytosol. DTDP-4-dehydrorhamnose reductase (EC 1.1.1.133), encoded by rfbD.

Genes: rfbA, rffH, rffG, rfbB, rfbD

Subsystem: Polyketide sugar unit biosynthesis